Pathway figure: Porphyromonas gingivalis manipulates complement and TLR signaling to uncouple bacterial clearance from inflammation and promote dysbiosis
Paper: Porphyromonas gingivalis manipulates complement and TLR signaling to uncouple bacterial clearance from inflammation and promote dysbiosis. Tomoki Maekawa, et al. Cell Host Microbe. ;15(6):768-778. PMC4071223, Figure 7
Automatic matches of the figure's words to Homo sapiens gene names (unchecked): TLR2, TLR1, SMURF1, MYD88, MAL, RHOA

Caption: Pg co-activates TLR2 and C5aR in neutrophils and the resulting crosstalk leads to ubiquitination and proteasomal degradation of MyD88, thereby inhibiting a host-protective antimicrobial response. This activity requires C5aR/TLR2-dependent release of TGF-β1 (), which mediates ubiquitin-proteasome degradation of MyD88 via the E3 ubiquitin ligase Smurf1. Moreover, the C5aR-TLR2 crosstalk activates PI3K, which prevents phagocytosis through inhibition of RhoA activation and actin polymerization, while stimulating an inflammatory response. In contrast to MyD88, Mal is a component of the subversive pathway acting upstream of PI3K. The integrated mechanism provides ‘bystander’ protection to otherwise susceptible bacterial species and promotes polymicrobial dysbiotic inflammation in vivo.
